# ELMOD1
Organism: Homo sapiens
Identifier: Q8N336
Protein name: ELMO domain-containing protein 1

Regulation collected from pathway and interaction resources:
- AR (Androgen receptor) regulates transcription of ELMOD1 [HTRIdb; PMID 20610535]
- Binding partners, no direction known: THG1L [HPRD, SPIKE; PMID 16189514]

Intercellular roles and location: intracellular, transmembrane